Reaction: n UDP-D-glucose + PolyRboP-WTA <=> n UDP + beta-Glycosylated WTA
KEGG reaction R12866

[Equation]
n UDP-D-glucose + PolyRboP-WTA <=> n UDP + beta-Glycosylated WTA

[Pathways]
* Teichoic acid biosynthesis (map00552)

[Enzymes]
* poly(ribitol-phosphate) beta-glucosyltransferase (EC 2.4.1.53)

[Orthologs]
* poly(ribitol-phosphate) beta-glucosyltransferase (tarQ, K22709)

[Comment]
* Same as: R12036
